Compound: Methamphetamine
KEGG compound C07164

Properties:
* Formula: C10H15N
* Exact mass: 149.1204
* Mol weight: 149.23

Comment:
* Same as: D08187

Cross-references:
* CAS: 537-46-2
* PubChem: 9373
* KNApSAcK: C00042732
* PDB-CCD: B40[PDBj]
* NIKKAJI: J6.362B
